Reactions with no subsystem in Xylella fastidiosa
Subsystem of Oliveira2022 - GSM Model of the Xylella fastidiosa’s_iMS508 (BioModels MODEL2205020002), a genome-scale metabolic model of Xylella fastidiosa. It holds 80 reactions and 63 genes.

- L-Serine + L-Homocysteine => Cystathionine + H2O in the cytoplasmic. L-Serine+L-Homocysteine=>Cystathionine+H2O (EC 4.2.1.22), encoded by B9J09_RS02385.
- Succinate + Cystathionine => L-Cysteine + O-Succinyl-L-homoserine in the cytoplasmic. Cystathionine+Succinate=>O-Succinyl-L-homoserine+L-Cysteine (EC 2.5.1.48), encoded by B9J09_RS10185.
- Adenosine 3\',5\'-bisphosphate + H2O => AMP + Orthophosphate in the cytoplasmic. Adenosine3',5'-bisphosphate+H2O=>AMP+Orthophosphate (EC 3.1.3.97, 3.1.3.7), encoded by B9J09_RS00825.
- L-Lysyl-tRNA + Phosphatidylglycerol => tRNA(Lys) + 3-O-L-Lysyl-1-O-phosphatidylglycerol in the cytoplasmic. L-Lysyl-tRNA+Phosphatidylglycerol=>tRNA(Lys)+3-O-L-Lysyl-1-O-phosphatidylglycerol (EC 2.3.2.3), encoded by B9J09_RS06645.
- N-Acetyl-D-galactosaminyl-(N-acetylneuraminyl)-D-galactosyl-D-glucosylceramide + H2O => N-Acetyl-D-galactosamine + GM3 in the cytoplasmic. N-Acetyl-D-galactosaminyl-(N-acetylneuraminyl)-D-galactosyl-D-glucosylceramide+H2O=>GM3+N-Acetyl-D-galactosamine (EC 3.2.1.52), encoded by B9J09_RS03240.
- N-Acetyl-D-galactosamine + alpha-D-Galactosyl-(1->4)-beta-D-galactosyl-(1->4)-beta-D-glucosyl-(1<->1)-ceramide => Globoside + H2O in the cytoplasmic. alpha-D-Galactosyl-(1->4)-beta-D-galactosyl-(1->4)-beta-D-glucosyl-(1<->1)-ceramide+N-Acetyl-D-galactosamine=>Globoside+H2O (EC 3.2.1.52), encoded by B9J09_RS03240.
- (S,S)-Tartaric acid => Oxaloacetate + H2O in the cytoplasmic. (S,S)-Tartaricacid=>Oxaloacetate+H2O (EC 4.2.1.81), encoded by B9J09_RS05675.
- ATP + HCO3- + H+ => Carboxyphosphate + ADP in the cytoplasmic. ATP+HCO3-+H+=>ADP+Carboxyphosphate (EC 6.3.5.5), encoded by B9J09_RS09160 and B9J09_RS09165.
- Carboxyphosphate + Ammonia <=> Orthophosphate + Carbamate in the cytoplasmic. Ammonia+Carboxyphosphate<=>Carbamate+Orthophosphate (EC 6.3.5.5), encoded by B9J09_RS09160 and B9J09_RS09165.
- N-Acetylmuramoyl-Ala + H2O => L-Alanine + N-Acetylmuramate in the cytoplasmic. N-Acetylmuramoyl-Ala+H2O=>N-Acetylmuramate+L-Alanine (EC 3.5.1.28), encoded by B9J09_RS11370 or B9J09_RS10675.
- myo-Inositol phosphate + H2O => Orthophosphate + myo-Inositol in the cytoplasmic. myo-Inositolphosphate+H2O=>myo-Inositol+Orthophosphate (EC 3.1.3.25), encoded by suhB.
- H2O + S-Adenosyl-L-homocysteine => S-Inosyl-L-homocysteine + Ammonia in the cytoplasmic. S-Adenosyl-L-homocysteine+H2O=>S-Inosyl-L-homocysteine+Ammonia (EC 3.5.4.28), encoded by B9J09_RS02690.
- N-Acetyl-D-galactosaminyl-(N-acetylneuraminyl)-D-galactosyl-D-glucosylceramide + H2O => GM3 + N-Acetyl-D-galactosamine in the periplasmic. N-Acetyl-D-galactosaminyl-(N-acetylneuraminyl)-D-galactosyl-D-glucosylceramide+H2O=>GM3+N-Acetyl-D-galactosamine (EC 3.2.1.52), encoded by B9J09_RS10265.
- alpha-D-Galactosyl-(1->4)-beta-D-galactosyl-(1->4)-beta-D-glucosyl-(1<->1)-ceramide + N-Acetyl-D-galactosamine => H2O + Globoside in the periplasmic. alpha-D-Galactosyl-(1->4)-beta-D-galactosyl-(1->4)-beta-D-glucosyl-(1<->1)-ceramide+N-Acetyl-D-galactosamine=>Globoside+H2O (EC 3.2.1.52), encoded by B9J09_RS10265.
- (3R)-3-Hydroxyacyl-CoA <=> H2O + cis-2,3-Dehydroacyl-CoA in the cytoplasmic. (3R)-3-Hydroxyacyl-CoA<=>cis-2,3-Dehydroacyl-CoA+H2O (EC 4.2.1.17), encoded by B9J09_RS09120.
- ATP + 1,6-Anhydro-N-acetyl-beta-muramate + H2O <=> ADP + N-Acetyl-beta-muramate 6-phosphate in the cytoplasmic. ATP+1,6-Anhydro-N-acetyl-beta-muramate+H2O<=>ADP+N-Acetyl-beta-muramate6-phosphate (EC 2.7.1.170), encoded by anmK.
- Vitamin K + NADH + H+ <=> Reduced Vitamin K + NAD+ in the cytoplasmic. VitaminK+NADH+H+<=>ReducedVitaminK+NAD+ (EC 1.6.5.2), encoded by B9J09_RS09200 or B9J09_RS01080.
- L-Threonine + ATP + HCO3- + H+ <=> Diphosphate + L-Threonylcarbamoyladenylate + H2O in the cytoplasmic. L-Threonine+ATP+HCO3-+H+<=>L-Threonylcarbamoyladenylate+Diphosphate+H2O (EC 2.7.7.87), encoded by tsaC.
- (2R,3S)-2-Alkyl-3-hydroxyalkanoate + NADP+ <=> NADPH + (R)-2-Alkyl-3-oxoalkanoate + H+ in the cytoplasmic. (2R,3S)-2-Alkyl-3-hydroxyalkanoate+NADP+<=>(R)-2-Alkyl-3-oxoalkanoate+NADPH+H+ (EC 1.1.1.412), encoded by B9J09_RS06050.
- S-(2-Hydroxyacyl)glutathione + H2O => 2-Hydroxy carboxylate + Glutathione in the cytoplasmic. S-(2-Hydroxyacyl)glutathione+H2O=>Glutathione+2-Hydroxycarboxylate (EC 3.1.2.6), encoded by gloB.
- Sulfuric monoester + Glutathione <=> R-S-Glutathione + Sulfate in the cytoplasmic. Sulfuricmonoester+Glutathione<=>Sulfate+R-S-Glutathione (EC 2.5.1.18), encoded by B9J09_RS08670.
- L-Allothreonine + NADP+ <=> NADPH + Aminoacetone + CO2 + H+ in the cytoplasmic. L-Allothreonine+NADP+<=>Aminoacetone+CO2+NADPH+H+ (EC 1.1.1.381), encoded by B9J09_RS00620.
- 2-Dehydropantoate <=> Formaldehyde + 3-Methyl-2-oxobutanoic acid in the cytoplasmic. 2-Dehydropantoate<=>3-Methyl-2-oxobutanoicacid+Formaldehyde (EC 2.1.2.11, 4.1.2.12), encoded by panB.
- NADP+ + 2 Reduced ferredoxin + H+ <=> NADPH + 2 Oxidized ferredoxin in the cytoplasmic. 2Reducedferredoxin+NADP++H+<=>2Oxidizedferredoxin+NADPH (EC 1.18.1.2), encoded by B9J09_RS05235.
- ATP + Adenylylselenate => 3\'-Phosphoadenylylselenate + ADP in the cytoplasmic. ATP+Adenylylselenate=>ADP+3'-Phosphoadenylylselenate (EC 2.7.1.25), encoded by B9J09_RS07335.
- (6R)-6beta-Hydroxy-1,4,5,6-tetrahydronicotinamide-adenine dinucleotide <=> (6S)-6beta-Hydroxy-1,4,5,6-tetrahydronicotinamide-adenine dinucleotide in the cytoplasmic. (6R)-6beta-Hydroxy-1,4,5,6-tetrahydronicotinamide-adeninedinucleotide<=>(6S)-6beta-Hydroxy-1,4,5,6-tetrahydronicotinamide-adeninedinucleotide (EC 5.1.99.6), encoded by B9J09_RS10685.
- Cholic acid + NAD+ <=> NADH + 7-Oxodeoxycholate + H+ in the cytoplasmic. Cholicacid+NAD+<=>7-Oxodeoxycholate+NADH+H+ (EC 1.1.1.159), encoded by B9J09_RS09975.
- NADP+ + (3R)-3-Hydroxyacyl-[acyl-carrier protein] <=> NADPH + 3-Oxoacyl-[acyl-carrier protein] + H+ in the cytoplasmic. (3R)-3-Hydroxyacyl-[acyl-carrierprotein]+NADP+<=>3-Oxoacyl-[acyl-carrierprotein]+NADPH+H+ (EC 1.1.1.100), encoded by B9J09_RS02620 or B9J09_RS01450 or fabG.
- UDP + Phosphoenolpyruvate => UTP + Pyruvate in the cytoplasmic. UDP+Phosphoenolpyruvate=>UTP+Pyruvate (EC 2.7.1.40), encoded by B9J09_RS10375.
- (4S)-4-Hydroxy-2-oxoglutarate <=> Glyoxylate + Pyruvate in the cytoplasmic. (4S)-4-Hydroxy-2-oxoglutarate<=>Pyruvate+Glyoxylate (EC 4.1.3.16, 4.1.3.42), encoded by B9J09_RS09345.
- NADPH + 2 Oxygen + 2 Nitric oxide + H+ => NADP+ + 2 Nitrate in the cytoplasmic. 2Nitricoxide+2Oxygen+NADPH+H+=>2Nitrate+NADP+ (EC 1.14.12.17), encoded by hmp.
- GDP-mannose + D-Glc-beta-(1->4)-Glc-alpha-1-diphospho-ditrans,octacis-undecaprenol <=> D-Man-alpha-(1->3)-D-Glc-beta-(1->4)-D-Glc-alpha-1-diphospho-ditrans,octacis-undecaprenol + GDP in the cytoplasmic. GDP-mannose+D-Glc-beta-(1->4)-Glc-alpha-1-diphospho-ditrans,octacis-undecaprenol<=>GDP+D-Man-alpha-(1->3)-D-Glc-beta-(1->4)-D-Glc-alpha-1-diphospho-ditrans,octacis-undecaprenol (EC 2.4.1.252), encoded by B9J09_RS03200.
- UDP-glucuronate + D-Man-alpha-(1->3)-D-Glc-beta-(1->4)-D-Glc-alpha-1-diphospho-ditrans,octacis-undecaprenol <=> UDP + D-GlcA-beta-(1->2)-D-Man-alpha-(1->3)-D-Glc-beta-(1->4)-D-Glc-alpha-1-diphospho-ditrans,octacis-undecaprenol in the cytoplasmic. UDP-glucuronate+D-Man-alpha-(1->3)-D-Glc-beta-(1->4)-D-Glc-alpha-1-diphospho-ditrans,octacis-undecaprenol<=>UDP+D-GlcA-beta-(1->2)-D-Man-alpha-(1->3)-D-Glc-beta-(1->4)-D-Glc-alpha-1-diphospho-ditrans,octacis-undecaprenol (EC 2.4.1.264), encoded by B9J09_RS03215.
- Phosphoenolpyruvate + CDP => CTP + Pyruvate in the cytoplasmic. CDP+Phosphoenolpyruvate=>CTP+Pyruvate (EC 2.7.1.40), encoded by B9J09_RS10375.
- ATP + HCO3- + H+ => ADP + Carboxyphosphate in the periplasmic. ATP+HCO3-+H+=>ADP+Carboxyphosphate (EC 6.3.5.5), encoded by B9J09_RS09160 and B9J09_RS09165.
- Carboxyphosphate + Ammonia <=> Carbamate + Orthophosphate in the periplasmic. Ammonia+Carboxyphosphate<=>Carbamate+Orthophosphate (EC 6.3.5.5), encoded by B9J09_RS09160 and B9J09_RS09165.
- H2O + 3\',5\'-Cyclic diGMP <=> 5\'-Phosphoguanylyl(3\'->5\')guanosine in the periplasmic. 3',5'-CyclicdiGMP+H2O<=>5'-Phosphoguanylyl(3'->5')guanosine (EC 3.1.4.52), encoded by B9J09_RS02045.
- L-Methionine + Thioredoxin disulfide + H2O <=> L-Methionine (S)-S-oxide + Thioredoxin in the cytoplasmic. L-Methionine+Thioredoxindisulfide+H2O<=>L-Methionine(S)-S-oxide+Thioredoxin (EC 1.8.4.11, 1.8.4.13), encoded by B9J09_RS04975.
- L-Methionine + Thioredoxin disulfide + H2O <=> Thioredoxin + L-Methionine (R)-S-oxide in the cytoplasmic. L-Methionine+Thioredoxindisulfide+H2O<=>L-Methionine(R)-S-oxide+Thioredoxin (EC 1.8.4.14), encoded by B9J09_RS08580.
- GA2 + H2O => N-Acetyl-D-galactosamine + beta-D-Galactosyl-(1->4)-beta-D-glucosyl-(1<->1)-ceramide in the cytoplasmic. GA2+H2O=>beta-D-Galactosyl-(1->4)-beta-D-glucosyl-(1<->1)-ceramide+N-Acetyl-D-galactosamine (EC 3.2.1.52), encoded by B9J09_RS03240.
- Sedoheptulose 7-phosphate + Thiamin diphosphate <=> D-Ribose 5-phosphate + alpha,beta-Dihydroxyethyl-TPP in the cytoplasmic. Sedoheptulose7-phosphate+Thiamindiphosphate<=>alpha,beta-Dihydroxyethyl-TPP+D-Ribose5-phosphate (EC 2.2.1.1), encoded by B9J09_RS04985.
- Phosphatidylglycerol + L-Lysyl-tRNA => 3-O-L-Lysyl-1-O-phosphatidylglycerol + tRNA(Lys) in the periplasmic. L-Lysyl-tRNA+Phosphatidylglycerol=>tRNA(Lys)+3-O-L-Lysyl-1-O-phosphatidylglycerol (EC 2.3.2.3), encoded by B9J09_RS06645.
- Diphosphate + H2O => 2 Orthophosphate in the cytoplasmic. Diphosphate+H2O=>2Orthophosphate (EC 3.6.1.1), encoded by B9J09_RS04050.
- 4-Amino-5-hydroxymethyl-2-methylpyrimidine diphosphate + 2-[(2R,5Z)-2-Carboxy-4-methylthiazol-5(2H)-ylidene]ethyl phosphate + H+ <=> Diphosphate + Thiamin monophosphate + CO2 in the cytoplasmic. 4-Amino-5-hydroxymethyl-2-methylpyrimidinediphosphate+2-[(2R,5Z)-2-Carboxy-4-methylthiazol-5(2H)-ylidene]ethylphosphate+H+<=>Diphosphate+Thiaminmonophosphate+CO2 (EC 2.5.1.3), encoded by B9J09_RS01655.
- ATP + L-Alanyl-gamma-D-glutamyl-meso-2,6-diaminoheptanedioate + UDP-N-acetylmuramate <=> UDP-N-acetylmuramoyl-L-alanyl-gamma-D-glutamyl-meso-2,6-diaminopimelate + ADP + Orthophosphate in the cytoplasmic. ATP+UDP-N-acetylmuramate+L-Alanyl-gamma-D-glutamyl-meso-2,6-diaminoheptanedioate<=>ADP+Orthophosphate+UDP-N-acetylmuramoyl-L-alanyl-gamma-D-glutamyl-meso-2,6-diaminopimelate (EC 6.3.2.45), encoded by mpl.
- H2O + Crotonoyl-CoA <=> 3-Hydroxybutanoyl-CoA in the cytoplasmic. Crotonoyl-CoA+H2O<=>3-Hydroxybutanoyl-CoA (EC 4.2.1.17), encoded by B9J09_RS09120.
- 3-Phospho-D-erythronate <=> Phosphoenol-4-deoxy-3-tetrulosonate + H2O in the cytoplasmic. 3-Phospho-D-erythronate<=>Phosphoenol-4-deoxy-3-tetrulosonate+H2O (EC 4.2.1.11), encoded by eno.
- 2 ATP + HCO3- + H+ + Ammonia => 2 ADP + Orthophosphate + Carbamoyl phosphate in the periplasmic. 2ATP+HCO3-+Ammonia+H+=>2ADP+Orthophosphate+Carbamoylphosphate (EC 6.3.5.5), encoded by B9J09_RS09160 and B9J09_RS09165.
- Ammonia + 2 ATP + HCO3- + H+ => 2 ADP + Orthophosphate + Carbamoyl phosphate in the cytoplasmic. 2ATP+HCO3-+Ammonia+H+=>2ADP+Orthophosphate+Carbamoylphosphate (EC 6.3.5.5), encoded by B9J09_RS09160 and B9J09_RS09165.
- L-Selenocysteine + O-Acetyl-L-homoserine => Acetate + L-Selenocystathionine in the cytoplasmic. O-Acetyl-L-homoserine+L-Selenocysteine=>L-Selenocystathionine+Acetate (EC 2.5.1.48), encoded by B9J09_RS10185.
- L-Serine + Selenohomocysteine <=> L-Selenocystathionine + H2O in the cytoplasmic. L-Serine+Selenohomocysteine<=>L-Selenocystathionine+H2O (EC 4.2.1.22), encoded by B9J09_RS02385.
- (S)-Malate + Oxygen => Hydrogen peroxide + Oxaloacetate in the cytoplasmic. (S)-Malate+Oxygen=>Oxaloacetate+Hydrogenperoxide (EC 1.1.5.4), encoded by B9J09_RS09865.
- (3R)-3-Hydroxyacyl-[acyl-carrier protein] <=> trans-2,3-Dehydroacyl-[acyl-carrier protein] + H2O in the cytoplasmic. (3R)-3-Hydroxyacyl-[acyl-carrierprotein]<=>trans-2,3-Dehydroacyl-[acyl-carrierprotein]+H2O (EC 4.2.1.59), encoded by fabZ or fabA.
- Hydrogen peroxide + Methanol => Formaldehyde + 2 H2O in the cytoplasmic. Methanol+Hydrogenperoxide=>Formaldehyde+2H2O (EC 1.11.1.21, 1.11.1.7, 1.11.1.6), encoded by katG.
- 2 H+ + 2 O2.- <=> Hydrogen peroxide + Oxygen in the periplasmic. 2O2.-+2H+<=>Hydrogenperoxide+Oxygen (EC 1.15.1.1), encoded by B9J09_RS05075 or B9J09_RS11160.
- NADP+ + Reduced flavodoxin <=> NADPH + Oxidized flavodoxin + H+ in the cytoplasmic. Reducedflavodoxin+NADP+<=>Oxidizedflavodoxin+NADPH+H+ (EC 1.19.1.1), encoded by B9J09_RS05235.
- Undecaprenyl phosphate alpha-L-Ara4N + KDO2-lipid IVA <=> di-trans,poly-cis-Undecaprenyl phosphate + alpha-Kdo-(2->4)-alpha-Kdo-(2->6)-[4-P-L-Ara4N]-lipid IVA in the cytoplasmic. Undecaprenylphosphatealpha-L-Ara4N+KDO2-lipidIVA<=>alpha-Kdo-(2->4)-alpha-Kdo-(2->6)-[4-P-L-Ara4N]-lipidIVA+di-trans,poly-cis-Undecaprenylphosphate (EC 2.4.2.43), encoded by B9J09_RS09905.
- di-trans,poly-cis-Undecaprenyl phosphate + UDP-glucose <=> alpha-D-Glucopyranosyl-diphospho-ditrans,octacis-undecaprenol + UMP in the cytoplasmic. UDP-glucose+di-trans,poly-cis-Undecaprenylphosphate<=>UMP+alpha-D-Glucopyranosyl-diphospho-ditrans,octacis-undecaprenol (EC 2.7.8.31), encoded by B9J09_RS03185.
- D-Xylulose 5-phosphate + Thiamin diphosphate => D-Glyceraldehyde 3-phosphate + alpha,beta-Dihydroxyethyl-TPP in the cytoplasmic. D-Xylulose5-phosphate+Thiamindiphosphate=>alpha,beta-Dihydroxyethyl-TPP+D-Glyceraldehyde3-phosphate (EC 2.2.1.1, 2.2.1.3), encoded by B9J09_RS04985.
- NAD+ + O-Phospho-4-hydroxy-L-threonine <=> CO2 + NADH + 3-Amino-2-oxopropyl phosphate + H+ in the cytoplasmic. O-Phospho-4-hydroxy-L-threonine+NAD+<=>3-Amino-2-oxopropylphosphate+NADH+H++CO2 (EC 1.1.1.262), encoded by B9J09_RS10300.
- H2O + Triphosphate => Diphosphate + Orthophosphate in the cytoplasmic. Triphosphate+H2O=>Diphosphate+Orthophosphate (EC 3.6.1.25), encoded by B9J09_RS03235.
- Carbonic acid <=> CO2 + H2O in the cytoplasmic. Carbonicacid<=>CO2+H2O (EC 4.2.1.1), encoded by B9J09_RS10115.
- ATP + L-Alanyl-gamma-D-glutamyl-meso-2,6-diaminoheptanedioate + UDP-N-acetylmuramate <=> UDP-N-acetylmuramoyl-L-alanyl-gamma-D-glutamyl-meso-2,6-diaminopimelate + Orthophosphate + ADP in the periplasmic. ATP+UDP-N-acetylmuramate+L-Alanyl-gamma-D-glutamyl-meso-2,6-diaminoheptanedioate<=>ADP+Orthophosphate+UDP-N-acetylmuramoyl-L-alanyl-gamma-D-glutamyl-meso-2,6-diaminopimelate (EC 6.3.2.45), encoded by mpl.
- 2 Oxygen + 2 Nitric oxide + NADH + H+ => 2 Nitrate + NAD+ in the cytoplasmic. 2Nitricoxide+2Oxygen+NADH+H+=>2Nitrate+NAD+ (EC 1.14.12.17), encoded by hmp.
- 2,3-Dihydroxy-3-methylbutanoate => H2O + 3-Methyl-2-oxobutanoic acid in the cytoplasmic. 2,3-Dihydroxy-3-methylbutanoate=>3-Methyl-2-oxobutanoicacid+H2O (EC 4.2.1.9), encoded by B9J09_RS00410.
- Ubiquinone-8 + sn-Glycerol 3-phosphate <=> Ubiquinol-8 + Glycerone phosphate in the cytoplasmic. sn-Glycerol3-phosphate+Ubiquinone-8<=>Glyceronephosphate+Ubiquinol-8 (EC 1.1.5.3), encoded by B9J09_RS03630.
- Se-Adenosyl-L-selenohomocysteine + H2O => Adenosine + Selenohomocysteine in the cytoplasmic. Se-Adenosyl-L-selenohomocysteine+H2O=>Adenosine+Selenohomocysteine (EC 3.3.1.1), encoded by B9J09_RS09460.
- Sulfoquinovose <=> 6-Deoxy-6-sulfo-D-fructose in the cytoplasmic. Sulfoquinovose<=>6-Deoxy-6-sulfo-D-fructose (EC 5.3.1.31), encoded by B9J09_RS06770.
- GA2 + H2O => N-Acetyl-D-galactosamine + beta-D-Galactosyl-(1->4)-beta-D-glucosyl-(1<->1)-ceramide in the periplasmic. GA2+H2O=>beta-D-Galactosyl-(1->4)-beta-D-glucosyl-(1<->1)-ceramide+N-Acetyl-D-galactosamine (EC 3.2.1.52), encoded by B9J09_RS10265.
- NAD+ + 2-Hydroxyglutarate <=> NADH + H+ + 2-Oxoglutarate in the cytoplasmic. 2-Hydroxyglutarate+NAD+<=>2-Oxoglutarate+NADH+H+ (EC 1.1.1.95), encoded by B9J09_RS03885.
- (2S,3S)-3-Methylphenylalanine + 2-Oxoglutarate <=> (3S)-2-Oxo-3-phenylbutanoate + L-Glutamate in the cytoplasmic. (2S,3S)-3-Methylphenylalanine+2-Oxoglutarate<=>(3S)-2-Oxo-3-phenylbutanoate+L-Glutamate (EC 2.6.1.107, 2.6.1.57), encoded by B9J09_RS00150.
- 10-Formyltetrahydrofolate + ATP + L-Glutamate => ADP + (6R)-10-Formyltetrahydropteroyldiglutamate + Orthophosphate in the cytoplasmic. ATP+10-Formyltetrahydrofolate+L-Glutamate=>ADP+Orthophosphate+(6R)-10-Formyltetrahydropteroyldiglutamate (EC 6.3.2.12, 6.3.2.17), encoded by B9J09_RS04940.
- (R)-2-Hydroxyglutarate + NAD+ <=> NADH + H+ + 2-Oxoglutarate in the cytoplasmic. (R)-2-Hydroxyglutarate+NAD+<=>2-Oxoglutarate+NADH+H+ (EC 1.1.1.399), encoded by B9J09_RS03885.
- 3\',5\'-Cyclic diGMP + H2O <=> 5\'-Phosphoguanylyl(3\'->5\')guanosine in the cytoplasmic. 3',5'-CyclicdiGMP+H2O<=>5'-Phosphoguanylyl(3'->5')guanosine (EC 3.1.4.52), encoded by B9J09_RS02045.
- Phosphoenolpyruvate + IDP => ITP + Pyruvate in the cytoplasmic. IDP+Phosphoenolpyruvate=>ITP+Pyruvate (EC 2.7.1.40), encoded by B9J09_RS10375.
- (6R)-6beta-Hydroxy-1,4,5,6-tetrahydronicotinamide-adenine dinucleotide phosphate <=> (6S)-6beta-Hydroxy-1,4,5,6-tetrahydronicotinamide-adenine dinucleotide phosphate in the cytoplasmic. (6R)-6beta-Hydroxy-1,4,5,6-tetrahydronicotinamide-adeninedinucleotidephosphate<=>(6S)-6beta-Hydroxy-1,4,5,6-tetrahydronicotinamide-adeninedinucleotidephosphate (EC 5.1.99.6), encoded by B9J09_RS10685.
- Undecaprenyl phosphate alpha-L-Ara4N + KDO2-lipid IVA <=> alpha-Kdo-(2->4)-alpha-Kdo-(2->6)-[4-P-L-Ara4N]-lipid IVA + di-trans,poly-cis-Undecaprenyl phosphate in the periplasmic. Undecaprenylphosphatealpha-L-Ara4N+KDO2-lipidIVA<=>alpha-Kdo-(2->4)-alpha-Kdo-(2->6)-[4-P-L-Ara4N]-lipidIVA+di-trans,poly-cis-Undecaprenylphosphate (EC 2.4.2.43), encoded by B9J09_RS09905.
- di-trans,poly-cis-Undecaprenyl phosphate + UDP-glucose <=> alpha-D-Glucopyranosyl-diphospho-ditrans,octacis-undecaprenol + UMP in the periplasmic. UDP-glucose+di-trans,poly-cis-Undecaprenylphosphate<=>UMP+alpha-D-Glucopyranosyl-diphospho-ditrans,octacis-undecaprenol (EC 2.7.8.31), encoded by B9J09_RS03185.
- CoA + Propanoate + ATP => Propanoyl-CoA + Diphosphate + AMP in the cytoplasmic. ATP+Propanoate+CoA=>AMP+Diphosphate+Propanoyl-CoA (EC 6.2.1.1, 6.2.1.17), encoded by B9J09_RS03670.
- NADPH + Thioredoxin disulfide + H+ => NADP+ + Thioredoxin in the cytoplasmic. Thioredoxindisulfide+NADPH+H+=>Thioredoxin+NADP+ (EC 1.8.1.9), encoded by B9J09_RS07580.